Organism: Thermobifida fusca (strain YX)

Member: Thiazole synthase, gene thiG (Tfu_1042), UniProt Q47R37, EC 2.8.1.10
  [ThiS sulfur-carrier protein]-C-terminal-Gly-aminoethanethioate + 2-iminoacetate + 1-deoxy-D-xylulose 5-phosphate = [ThiS sulfur-carrier protein]-C-terminal Gly-Gly + 2-[(2R,5Z)-2-carboxy-4-methylthiazol-5(2H)-ylidene]ethyl phosphate + 2 H2O + H(+) [RHEA:26297]
  Location: Cytoplasm
  Evidence for the pathway: by sequence model

Sub-pathway: thiamine phosphate from 4-amino-2-methyl-5-diphosphomethylpyrimidine and 4-methyl-5-(2-phosphoethyl)-thiazole
Step 1 of 1: Thiamine-phosphate synthase, gene thiE (Tfu_1046), UniProt Q47R33, EC 2.5.1.3
  2-[(2R,5Z)-2-carboxy-4-methylthiazol-5(2H)-ylidene]ethyl phosphate + 4-amino-2-methyl-5-(diphosphooxymethyl)pyrimidine + 2 H(+) = thiamine phosphate + CO2 + diphosphate [RHEA:47844]
  2-(2-carboxy-4-methylthiazol-5-yl)ethyl phosphate + 4-amino-2-methyl-5-(diphosphooxymethyl)pyrimidine + 2 H(+) = thiamine phosphate + CO2 + diphosphate [RHEA:47848]
  4-methyl-5-(2-phosphooxyethyl)-thiazole + 4-amino-2-methyl-5-(diphosphooxymethyl)pyrimidine + H(+) = thiamine phosphate + diphosphate [RHEA:22328]
  Cofactors: Mg(2+)
  Function: Condenses 4-methyl-5-(beta-hydroxyethyl)thiazole monophosphate (THZ-P) and 2-methyl-4-amino-5-hydroxymethyl pyrimidine pyrophosphate (HMP-PP) to form thiamine monophosphate (TMP).
  Evidence for the pathway: by sequence model

Pathway: thiamine diphosphate biosynthesis (cofactor biosynthesis) in Thermobifida fusca (strain YX).
